Reaction catalysed:
- [TtuB sulfur-carrier protein]-C-terminal-Gly-aminoethanethioate + 5-methyluridine(54) in tRNA + ATP + H2O = [TtuB sulfur-carrier protein]-C-terminal Gly-Gly + 5-methyl-2-thiouridine(54) in tRNA + AMP + diphosphate + H(+)
Rhea reactions: [TtuB sulfur-carrier protein]-C-terminal-Gly-aminoethanethioate + 5-methyluridine(54) in tRNA + ATP + H2O = [TtuB sulfur-carrier protein]-C-terminal Gly-Gly + 5-methyl-2-thiouridine(54) in tRNA + AMP + diphosphate + H(+) (RHEA:52720)
Cofactors recorded on its proteins: [4Fe-4S] cluster (1), Mg(2+) (1)
Pathways recorded on its proteins:
- tRNA modification (1)

Swiss-Prot proteins (1 in 1 organisms):
- Thermus thermophilus (strain ATCC BAA-163 / DSM 7039 / HB27): ttuA (Q72LF3)

This is EC 2.8.1.15, tRNA-5-methyluridine(54) 2-sulfurtransferase.
Class: Transferases (EC 2.-.-.-) > Transferring sulfur-containing groups (EC 2.8.-.-) > Sulfurtransferases (EC 2.8.1.-)
Comments:
- The enzyme, found in thermophilic bacteria such as Thermus thermophilus and archaea such as Pyrococcus horikoshii, modifies the ribothymidine (5-methyluridine) residue at position 54 of tRNAs.
